Organism: Homo sapiens
Source: CORUM
Cell line: HeLa S3 cells
Purification: coimmunoprecipitation
Reference: PMID 19819225

Subunits (2):
- ZC3H15 (zinc finger CCCH-type containing 15): Zinc finger CCCH domain-containing protein 15
- DRG1 (developmentally regulated GTP binding protein 1): Developmentally-regulated GTP-binding protein 1

Complex: DRG1-ZC3H15 complex
The DRG1-ZC3H15 complex from mice cosediments with polysomes suggesting a role in protein biosynthesis.
Synonyms: DRG1-DFRP1 complex
